Cpne5 (MGI:MGI:2385908)
Organism: Mus musculus
Type: Gene Ontology causal activity model

Other statements:
- Cpne5 (located in neuron projection (part of embryo; part of neuron)) [direct assay: PMID 18250453]
- Cpne5 (located in neuronal cell body (part of embryo; part of neuron)) [direct assay: PMID 18614158]